Left side:
- steviolmonoside [steviolmonoside(1−)]: CHEBI:145010; formula C26H39O8, charge -1; SMILES C=C1C[C@@]23CC[C@H]4[C@@](C)(CCC[C@@]4(C)C(=O)[O-])[C@@H]2CC[C@]1(O[C@@H]1O[C@H](CO)[C@@H](O)[C@H](O)[C@H]1O)C3
- UDP-alpha-D-glucose [UDP-α-D-glucose(2−)]: CHEBI:58885; formula C15H22N2O17P2, charge -2; SMILES O=c1ccn([C@@H]2O[C@H](COP(=O)([O-])OP(=O)([O-])O[C@H]3O[C@H](CO)[C@@H](O)[C@H](O)[C@H]3O)[C@@H](O)[C@H]2O)c(=O)[nH]1
Right side:
- rubusoside: CHEBI:145021; formula C32H50O13, charge 0; SMILES C=C1C[C@@]23CC[C@H]4[C@@](C)(CCC[C@@]4(C)C(=O)O[C@@H]4O[C@H](CO)[C@@H](O)[C@H](O)[C@H]4O)[C@@H]2CC[C@]1(O[C@@H]1O[C@H](CO)[C@@H](O)[C@H](O)[C@H]1O)C3
- UDP [UDP(3−)]: CHEBI:58223; formula C9H11N2O12P2, charge -3; SMILES O=c1ccn([C@@H]2O[C@H](COP(=O)([O-])OP(=O)([O-])[O-])[C@@H](O)[C@H]2O)c(=O)[nH]1
Reaction SMILES (left to right): [H][C@]12CC[C@]34CC(=C)[C@](O[C@@H]5O[C@H](CO)[C@@H](O)[C@H](O)[C@H]5O)(CC[C@@]3([H])[C@]1(C)CCC[C@@]2(C)C(=O)[O-])C4.O=C1C=CN([C@@H]2O[C@H](COP(=O)([O-])OP(=O)([O-])O[C@H]3O[C@H](CO)[C@@H](O)[C@H](O)[C@H]3O)[C@@H](O)[C@H]2O)C(=O)N1>>[H][C@]12CC[C@]34CC(=C)[C@](O[C@@H]5O[C@H](CO)[C@@H](O)[C@H](O)[C@H]5O)(CC[C@@]3([H])[C@]1(C)CCC[C@@]2(C)C(=O)O[C@@H]1O[C@H](CO)[C@@H](O)[C@H](O)[C@H]1O)C4.O=C1C=CN([C@@H]2O[C@H](COP(=O)([O-])OP(=O)([O-])[O-])[C@@H](O)[C@H]2O)C(=O)N1
Status: approved, chemically balanced.

Enzymes curated in Swiss-Prot (2 proteins, 1 organisms):
- Stevia rebaudiana (Stevia) (Eupatorium rebaudianum): UGT74G1, UDP-glycosyltransferase 74G1 (Q6VAA6; physiological direction left-to-right; experimental; PMID:15610349); UGT85C2, UDP-glycosyltransferase 85C2 (Q6VAB0; physiological direction left-to-right; experimental; PMID:15610349)

Literature: PMID:15610349

These participants make up RHEA:61736: steviolmonoside + UDP-alpha-D-glucose = rubusoside + UDP
Gene Ontology function: GO:0102378 steviolmonoside glucosyltransferase activity
Cross-references: MetaCyc RXN-13512
